ModelSEED model template for microbial. Each reaction is followed by the functional roles that bring it into a model.

ITP + Sorbitol <=> H+ + IDP + D-glucitol 6-phosphate (rxn02059; conditional)
dATP + Sorbitol <=> H+ + dADP + D-glucitol 6-phosphate (rxn02060; conditional)
NAD + 1-Octanol <=> NADH + H+ + 1-Octanal (rxn02066; conditional)
  requires: octanol dehydrogenase (EC 1.1.1.73)
Sinapoyl-CoA + Glucarate <=> CoA + O-Sinapoylglucarate (rxn02076; conditional)
ATP + L-Glutamate + Ethylamine <=> ADP + Phosphate + H+ + L-Theanine (rxn02096; conditional)
  requires: glutamate---ethylamine ligase (EC 6.3.1.6)
H2O + L-Theanine <=> L-Glutamate + Ethylamine (rxn02097; conditional)
Nucleoside 5'-phosphate + Deoxynucleoside <=> Deoxynucleoside 5'-phosphate + Nucleoside (rxn02101; conditional)
L-Tryptophan + DMAPP <=> PPi + Dimethylallyltryptophan (rxn02109; conditional)
NAD + d-Borneol <=> NADH + H+ + D-Camphor (rxn02110; conditional)
  requires: (+)-borneol dehydrogenase (EC 1.1.1.198)
Acetyl-CoA + Citramalate <=> Acetate + L-Citramalyl-CoA (rxn02120; conditional)
Succinyl-CoA + Citramalate <=> Succinate + Citramalyl-CoA (rxn02121; conditional)
Pyruvate + Aminomalonate <=> L-Alanine + Oxomalonate (rxn02127; conditional)
H2O + Sepiapterin <=> NH3 + Xanthopterin-B2 (rxn02131; conditional)
FAD + Sphinganine <=> Sphingoid + FADH2 (rxn02135; conditional)
Glucarate + Chlorogenate <=> Quinate + 2-O-Caffeoylglucarate (rxn02150; conditional)
Pyruvate + D-Methionine <=> L-Alanine + 4-methylthio 2-oxobutyrate (rxn02153; conditional)
D-Arabinonate <=> H2O + 2-Dehydro-3-deoxy-D-pentonate (rxn02172; conditional)
NAD + Pregnan-21-ol <=> NADH + H+ + Pregnan-21-al (rxn02179; conditional)
  requires: 21-hydroxysteroid dehydrogenase (NAD+) (EC 1.1.1.150)
NADPH + H+ + Pregnan-21-al <=> NADP + Pregnan-21-ol (rxn02180; conditional)
  requires: 21-hydroxysteroid dehydrogenase (NADP+) (EC 1.1.1.151)
2-Oxoglutarate + L-Norleucine <=> L-Glutamate + 2-Oxohexanoate (rxn02188; conditional)
Acetyl-CoA + Gentamicin C1a <=> CoA + H+ + N2'-Acetylgentamicin C1a (rxn02191; conditional)
Acetyl-CoA + Chloramphenicol <=> CoA + Chloramphenicol 3-acetate (rxn02199; conditional)
Isonocardicin A <=> Nocardicin A (rxn02206; conditional)
UTP + H+ + L-Arabinose 1-phosphate <=> PPi + UDP-L-arabinose (rxn02208; gapfilling)
NAD + (R)-1,2-Propanediol <=> NADH + H+ + D-Lactaldehyde (rxn02209; conditional)
  requires: lactaldehyde reductase (EC 1.1.1.77)
2-Dehydro-3-deoxy-D-fuconate <=> Pyruvate + D-Lactaldehyde (rxn02210; conditional)
NAD + GSH + D-Lactaldehyde <=> NADH + H+ + (R)-S-Lactoylglutathione (rxn02211; gapfilling)
UDP-glucose + Indoleacetate <=> UDP + Indole-3-acetyl-beta-1-D-glucose (rxn02220; conditional)
ATP + L-Lysine + Indoleacetate <=> ADP + Phosphate + H+ + N6-[(Indol-3-yl)acetyl]-L-lysine (rxn02221; conditional)
HCN + Mercaptopyruvate <=> Pyruvate + H+ + Thiocyanate (rxn02230; conditional)
NADP + beta D-Galactose <=> NADPH + H+ + 3-Keto-beta-D-galactose (rxn02233; gapfilling)
Uracil + O-Acetyl-L-serine <=> Acetate + H+ + Willardiine (rxn02245; conditional)
Pyrazole + O-Acetyl-L-serine <=> Acetate + H+ + beta-Pyrazol-1-ylalanine (rxn02248; conditional)
3-phosphoadenylylsulfate + Renilla luciferin <=> Adenosine 3-5-bisphosphate + H+ + Luciferyl sulfate (rxn02249; conditional)
ADP + Phosphate + 3-Hydroxypropanoyl-CoA <=> ATP + CoA + Hydracrylic acid (rxn02260; conditional)
  requires: 3-hydroxyisobutyryl-CoA hydrolase (EC 3.1.2.4)
NAD + 2-Methylbutyryl-CoA <=> NADH + H+ + Tiglyl-CoA (rxn02267; conditional)
  requires: 2-methyl-branched-chain-enoyl-CoA reductase (EC 1.3.1.52)
NAD + CoA + 3MOP <=> NADH + CO2 + 2-Methylbutyryl-CoA (rxn02269; conditional)
Dihydrolipoamide + 2-Methylbutyryl-CoA <=> CoA + S-(2-Methylbutanoyl)-dihydrolipoamide (rxn02271; gapfilling)
H2O + O2 + 2,5-Dihydroxypyridine <=> Formate + 2 H+ + Maleamate (rxn02293; conditional)
2-Oxoglutarate + L-Diiodotyrosine <=> L-Glutamate + 3,5-Diiodo-4-hydroxyphenylpyruvate (rxn02294; conditional)
H2O + N2,6-Disulfo-D-glucosamine <=> Sulfate + H+ + N-Sulfo-D-glucosamine (rxn02301; conditional)
2-Oxoglutarate + (S)-3-Hydroxybutanoate <=> Acetoacetate + (R)-2-Hydroxyglutarate (rxn02306; conditional)
  requires: hydroxyacid-oxoacid transhydrogenase (EC 1.1.99.24)
O2 + Pyrogallol <=> 2 H+ + 4-Oxalocrotonate (rxn02323; conditional)
  requires: pyrogallol 1,2-oxygenase (EC 1.13.11.35)
2-Oxoglutarate + Ornithine <=> L-Glutamate + 2-Oxo-5-aminovalerate (rxn02325; conditional)
Urea + 2-Oxo-5-aminovalerate <=> H2O + 2-Oxo-5-guanidinopentanoate (rxn02327; gapfilling)
ATP + Nucleoside 5'-phosphate <=> AMP + H+ + 5'-Phosphonucleoside 3'-diphosphate (rxn02333; conditional)
UDP-glucose + Flavonol <=> UDP + H+ + Flavonol 3-O-D-glucoside (rxn02340; conditional)
1,3-Propanediamine + S-Adenosylmethioninamine <=> 2 H+ + 5-Methylthioadenosine + Bis(3-aminopropyl)amine (rxn02343; conditional)
UDP-glucose + Gallate <=> UDP + beta-Glucogallin (rxn02361; conditional)
Provitamin D3 <=> Vitamin D3 (rxn02372; gapfilling)
GTP + H+ + alpha-D-Hexose 1-phosphate <=> PPi + GDPhexose (rxn02378; conditional)
alpha-D-Hexose 1-phosphate <=> alpha-D-Hexose 6-phosphate (rxn02379; conditional)
NADP + 17alpha-Hydroxypregnenolone <=> NADPH + H+ + 17alpha-Hydroxyprogesterone (rxn02386; gapfilling)
NADPH + O2 + H+ + 17alpha-Hydroxyprogesterone <=> H2O + NADP + 21-Deoxycortisol (rxn02387; gapfilling)
H2O + sn-glycero-3-Phospho-1-inositol <=> H+ + Glycerol + Inositol 1-phosphate (rxn02389; conditional)
  requires: glycerophosphoinositol inositolphosphodiesterase (EC 3.1.4.43)
H2O + D-myo-Inositol 1,2-cyclic phosphate <=> H+ + Inositol 1-phosphate (rxn02390; conditional)
  requires: glycerophosphoinositol inositolphosphodiesterase (EC 3.1.4.43)
3-Lysolecithin <=> 2-Lysolecithin (rxn02391; conditional)
NAD + (R)-3-(4-Hydroxyphenyl)lactate <=> NADH + H+ + p-hydroxyphenylpyruvate (rxn02393; conditional)
  requires: (R)-4-hydroxyphenyllactate dehydrogenase (EC 1.1.1.222)
NADP + (R)-3-(4-Hydroxyphenyl)lactate <=> NADPH + H+ + p-hydroxyphenylpyruvate (rxn02395; conditional)
  requires: (R)-4-hydroxyphenyllactate dehydrogenase (EC 1.1.1.222)
N,N-Dimethylaniline N-oxide <=> Formaldehyde + N-Methylaniline (rxn02399; conditional)
H2O + 3-Hydroxyisobutyryl-CoA <=> CoA + H+ + 3-Hydroxyisobutyrate (rxn02406; conditional)
  requires: 3-hydroxyisobutyryl-CoA hydrolase (EC 3.1.2.4)
NADP + 1-Palmitoylglycerol 3-phosphate <=> NADPH + H+ + Palmitoylglycerone phosphate (rxn02410; conditional)
  requires: acylglycerone-phosphate reductase (EC 1.1.1.101)
CTP + H+ + N-Methylethanolamine phosphate <=> PPi + CDP-N-methylethanolamine (rxn02421; conditional)
ATP + Dihydrostreptomycin 6-phosphate <=> ADP + H+ + Dihydrostreptomycin 3'alpha,6-bisphosphate (rxn02436; conditional)
NADPH + O2 + 17alpha-Hydroxypregnenolone <=> H2O + NADP + Acetate + DHA (rxn02443; conditional)
4-(2-Aminophenyl)-2,4-dioxobutanoate <=> H2O + Kynurenate (rxn02467; gapfilling)
NADP + 2,6-Dioxo-6-phenylhexanoate <=> NADPH + H+ + 2,6-Dioxo-6-phenylhexa-3-enoate (rxn02479; conditional)
H2O + trans-2'-Carboxybenzalpyruvate <=> Pyruvate + o-Formylbenzoic acid (rxn02481; conditional)
H2O + GA2 <=> N-Acetyl-D-chondrosamine + LacCer (rxn02495; conditional)
NADP + D-Pinitol <=> NADPH + H+ + D-5-O-Methyl-2,3,5/4,6-pentahydroxycyclohexanone (rxn02501; conditional)
  requires: D-pinitol dehydrogenase (EC 1.1.1.142)
H2O + NAD + 3alpha,7alpha,12alpha-Trihydroxy-5beta-cholestan-26-al <=> NADH + 2 H+ + 3alpha,7alpha,12alpha-Trihydroxy-5beta-cholestanate (rxn02505; conditional)
Oxidized dithiothreitol + 3-Hydroxy-vitamin K <=> Dithiothreitol + Vitamin K1 oxide (rxn02510; conditional)
  requires: vitamin-K-epoxide reductase (warfarin-insensitive) (EC 1.1.4.2)
H2O + 4-Deoxy-beta-D-gluc-4-enuronosyl-(1,3)-N-acetyl-D-galactosamine 4-sulfate <=> Sulfate + H+ + 4-Deoxy-beta-D-gluc-4-enuronosyl-(1,3)-N-acetyl-D-galactosamine (rxn02511; conditional)
H2O + 4-Deoxy-beta-D-gluc-4-enuronosyl-(1,3)-N-acetyl-D-galactosamine 6-sulfate <=> Sulfate + H+ + 4-Deoxy-beta-D-gluc-4-enuronosyl-(1,3)-N-acetyl-D-galactosamine (rxn02512; conditional)
H2O + Bromochloromethane <=> Formaldehyde + 2 H+ + Cl- + HBr (rxn02515; conditional)
H+ + Propynoate + PQQH2 <=> H2O + Pyrroloquinoline-quinone + 2-Propyn-1-al (rxn02520; conditional)
H2O + DMAPP <=> PPi + Prenol (rxn02524; conditional)
O2 + Gallate <=> H2O + H+ + 2-Pyrone-4,6-dicarboxylate (rxn02532; conditional)
  requires: protocatechuate 3,4-dioxygenase (EC 1.13.11.3)
O2 + Gallate <=> 2 H+ + 4-Carboxy-2-hydroxyhexa-2,4-dienedioate (rxn02533; conditional)
  requires: protocatechuate 4,5-dioxygenase (EC 1.13.11.8)
Methanol + Gallate <=> H2O + 3-O-Methylgallate (rxn02534; gapfilling)
UDP-glucose + Saligenin <=> UDP + H+ + Salicin (rxn02538; conditional)
H+ + 6-Methylsalicylate <=> CO2 + m-Cresol (rxn02546; conditional)
NADPH + O2 + H+ + p-Cresol <=> H2O + NADP + 3-Methylcatechol (rxn02547; gapfilling)
NADP + 2-Propen-1-ol <=> NADPH + H+ + Propenal (rxn02549; conditional)
  requires: allyl-alcohol dehydrogenase (EC 1.1.1.54)
3 H2O + 4 NADP + Selenide <=> 4 NADPH + 3 H+ + Selenite (rxn02570; gapfilling)
O-Acetyl-L-serine + Selenide <=> Acetate + Selenocysteine (rxn02571; conditional)
H2O + Galactosylglycerol <=> Glycerol + Galactose (rxn02581; conditional)
Acetyl-CoA + Imidazole <=> CoA + H+ + N-Acetylimidazole (rxn02585; conditional)
S-Adenosyl-L-methionine + Licodione <=> S-Adenosyl-homocysteine + H+ + 2'-O-Methyllicodione (rxn02587; conditional)
H2O + Testololactone <=> H+ + Testolate (rxn02603; conditional)
Acetyl-CoA + Cysteamine <=> CoA + S-Acetylthioethanolamine (rxn02607; conditional)
3-phosphoadenylylsulfate + Psychosine <=> Adenosine 3-5-bisphosphate + H+ + Psychosine sulfate (rxn02628; conditional)
H2O + Triacetate lactone <=> H+ + Triacetate (rxn02630; conditional)
2 S-Adenosyl-L-methionine + Desmosterol <=> 2 S-Adenosyl-homocysteine + 2 H+ + Stigmasterol (rxn02644; gapfilling)
Feruloyl-CoA + Mucic acid <=> CoA + O-Feruloylgalactarate (rxn02646; conditional)
2 HCN + Homocystine <=> H+ + Homocysteine + Thiocyanate + 2-Amino-4-cyanobutanoic acid (rxn02648; gapfilling)
PPi + Trichodiene <=> NPP (rxn02658; gapfilling)
H+ + L-2-Amino-acetoacetate => CO2 + Aminoacetone (rxn02666; conditional)
Carnitine + Octanoyl-CoA <=> CoA + L-Octanoylcarnitine (rxn02681; conditional)
ATP + Romicil <=> ADP + H+ + Oleandomycin 2'-O-phosphate (rxn02682; conditional)
Acetone + Pyruvate oxime <=> Pyruvate + Acetoxime (rxn02691; conditional)
  requires: oximinotransferase (EC 2.6.3.1)
2 DMAPP + Aspulvinone E <=> 2 PPi + Aspulvinone H (rxn02693; conditional)
H2O + 2 NAD + dTDP-galactose <=> 2 NADH + 3 H+ + dTDP-D-galacturonate (rxn02708; conditional)
  requires: dTDP-galactose 6-dehydrogenase (EC 1.1.1.186)
Gluconolactone + Sinapoyl-CoA <=> CoA + O-Sinapoylglucarolactone (rxn02723; conditional)
NADPH + H+ + UDP-4-oxo-6-deoxy-D-glucose <=> NADP + UDP-L-rhamnose (rxn02735; gapfilling)
UDP-glucosamine <=> UDP-galactosamine (rxn02737; conditional)
Acetyl-CoA + Glutaconic acid <=> Acetate + Glutaconyl-1-CoA (rxn02740; conditional)
H+ + 3MOP <=> CO2 + 2-Methylbutanal (rxn02748; conditional)
H2O + O2 + N1-Acetylspermine <=> H2O2 + N1-Acetylspermidine + 3-Aminopropanal (rxn02752; conditional)
  requires: non-specific polyamine oxidase (EC 1.5.3.17)
S-Adenosyl-L-methionine + 6-Hydroxymellein <=> S-Adenosyl-homocysteine + H+ + 6-Methoxymellein (rxn02765; conditional)
3-phosphoadenylylsulfate + Phenolic steroid <=> Adenosine 3-5-bisphosphate + H+ + Steroid O-sulfate (rxn02773; conditional)
2-Oxoglutarate + T3 <=> L-Glutamate + 3,5,3'-Triiodothyropyruvate (rxn02778; conditional)
H2O + Xanthurenate <=> 4-(2-Amino-3-hydroxyphenyl)-2,4-dioxobutanoate (rxn02780; gapfilling)
NADH + O2 + H+ + 2-Biphenylol <=> H2O + NAD + 3-Phenylcatechol (rxn02786; conditional)
FADH2 + Chenodiol <=> H2O + FAD + Lithocholate (rxn02797; conditional)
3-phosphoadenylylsulfate + Taurolithocholate <=> Adenosine 3-5-bisphosphate + H+ + Taurolithocholate sulfate (rxn02801; conditional)
ATP + Isobutyrate <=> ADP + 2-Methylpropionyl phosphate (rxn02812; conditional)
Benzyl thiocyanate <=> Benzyl isothiocyanate (rxn02818; conditional)
Palmitoyl-CoA + Mucus glycoprotein <=> CoA + O-Palmitoylglycoprotein (rxn02824; conditional)
Acetyl-CoA + N-Hydroxyarylamine <=> CoA + N-Acetoxyarylamine (rxn02825; conditional)
2-Oxoglutarate + 6-Acetamido-3-aminohexanoate <=> L-Glutamate + 6-Acetamido-3-oxohexanoate (rxn02829; conditional)
  requires: N6-acetyl-beta-lysine transaminase (EC 2.6.1.65)
H2O + NAD + 2-Acetamidofluorene <=> NADH + H+ + N-Hydroxy-2-acetamidofluorene (rxn02839; conditional)
H2O + NADP + 2-Acetamidofluorene <=> NADPH + H+ + N-Hydroxy-2-acetamidofluorene (rxn02840; conditional)
O2 + 2-Dehydro-D-glucose <=> H2O2 + 2-Dehydro-D-glucono-1,5-lactone (rxn02841; gapfilling)
Acetyl-CoA + 5-Hydroxypentanoate <=> Acetate + 5-Hydroxypentanoyl-CoA (rxn02848; conditional)
FAD + 3-Dehydrosphinganine <=> FADH2 + 3-Ketosphingosine (rxn02863; gapfilling)
Dihydrolipoamide + Isovaleryl-CoA <=> CoA + S-(3-Methylbutanoyl)-dihydrolipoamide (rxn02867; gapfilling)
H2O + Penicillin G <=> PACT + 6-Aminopenicillanate (rxn02871; conditional)
H2O + 2-Oxohept-3-enedioate <=> 4-Hydroxy-2-ketopimelate (rxn02882; conditional)
NAD + Lithocholate <=> NADH + H+ + 3-Oxo-5beta-cholanate (rxn02890; conditional)
  requires: 3alpha-hydroxycholanate dehydrogenase (EC 1.1.1.52)
Homocysteine + Dimethylsulfonioacetate <=> L-Methionine + H+ + S-Methylthioglycolate (rxn02901; conditional)
Geranylgeranyl diphosphate + sn-Glyceryl phosphate <=> PPi + H+ + sn-3-O-(Geranylgeranyl)glycerol 1-phosphate (rxn02903; gapfilling)
DOC <=> 20-Hydroxy-3-oxopregn-4-en-21-al (rxn02907; conditional)
UDP-glucose + Glycoprotein D-mannose <=> H+ + UMP + Glycoprotein 6-(D-glucose-1-phospho)-D-mannose (rxn02918; conditional)
H2O + Glycoprotein 6-(D-glucose-1-phospho)-D-mannose <=> H+ + Glucose-1-phosphate + Glycoprotein D-mannose (rxn02919; conditional)
  requires: glucose-1-phospho-D-mannosylglycoprotein phosphodiesterase (EC 3.1.4.51)
N-Acetyl-D-chondrosamine + Trihexosylceramide <=> H2O + Globoside (rxn02922; conditional)
H+ + Oxalyl-CoA + L-2,3-Diaminopropionate <=> CoA + N3-Oxalyl-L-2,3-diaminopropanoate (rxn02940; conditional)
3-phosphoadenylylsulfate + L-Tyrosine methyl ester <=> Adenosine 3-5-bisphosphate + H+ + L-Tyrosine methyl ester 4-sulfate (rxn02941; conditional)
H+ + Lipoamide + 3MOP <=> CO2 + S-(2-Methylbutanoyl)-dihydrolipoamide (rxn02950; gapfilling)
2 NADH + 2 H+ + 4-Nitroquinoline 1-oxide <=> H2O + 2 NAD + 4-Hydroxyaminoquinoline N-oxide (rxn02951; conditional)
2 NADPH + 2 H+ + 4-Nitroquinoline 1-oxide <=> H2O + 2 NADP + 4-Hydroxyaminoquinoline N-oxide (rxn02952; conditional)
2-Oxoglutarate + D-4-Hydroxyphenylglycine <=> L-Glutamate + 4-Hydroxybenzoylformate (rxn02956; conditional)
ATP + Deoxy-5-methylcytidylate <=> ADP + 5-Methyldeoxycytidine diphosphate (rxn02957; conditional)
NADP + Phosphate + L-Glutamate1-semialdehyde <=> NADPH + H+ + L-Glutamyl 1-phosphate (rxn02990; gapfilling)
NADPH + O2 + H+ + (Z)-4-Hydroxyphenylacetaldehyde-oxime <=> 2 H2O + NADP + 4-Hydroxymandelonitrile (rxn02998; conditional)
L-Inositol + Indole-3-acetyl-beta-1-D-glucoside <=> D-Glucose + Indole-3-acetyl-myo-inositol (rxn03009; conditional)
UDP-galactose + Indole-3-acetyl-myo-inositol <=> UDP + H+ + 5-O-(Indol-3-ylacetyl-myo-inositol) D-galactoside (rxn03010; conditional)
UDP-L-arabinose + Indole-3-acetyl-myo-inositol <=> UDP + H+ + Indol-3-ylacetyl-myo-inositol L-arabinoside (rxn03011; conditional)
2-Oxoglutarate + S-(4-Bromophenyl)-L-cysteine <=> L-Glutamate + S-(4-Bromophenyl)-mercaptopyruvate (rxn03013; conditional)
H2O + L-Mimosine <=> L-Serine + 3-Hydroxy-4H-pyrid-4-one (rxn03022; conditional)
Malonyl-CoA + Flavonol 3-O-D-glucoside <=> CoA + Flavonol 3-O-(6-O-malonyl-beta-D-glucoside) (rxn03027; conditional)
2-Oxoglutarate + dTDP-4-amino-4,6-dideoxy-D-galactose <=> L-Glutamate + dTDP-4-oxo-6-deoxy-D-glucose (rxn03066; conditional)
UDP-N-acetylglucosamine + Estradiol-17alpha 3-D-glucuronoside <=> UDP + H+ + 17alpha-(N-Acetyl-D-glucosaminyl)-estradiol 3-D-glucuronoside (rxn03076; conditional)
  requires: steroid N-acetylglucosaminyltransferase (EC 2.4.1.39)
3-phosphoadenylylsulfate + UDP-N-acetyl-D-galactosamine 4-sulfate <=> Adenosine 3-5-bisphosphate + H+ + UDP-N-acetyl-D-galactosamine 4,6-bissulfate (rxn03088; conditional)
S-Adenosyl-L-methionine + 2-(3-Carboxy-3-aminopropyl)-L-histidine <=> S-Adenosyl-homocysteine + H+ + 2-[3-Carboxy-3-(methylammonio)propyl]-L-histidine (rxn03091; conditional)
4-Carboxy-2-oxo-3-hexenedioate <=> 4-Carboxy-2-hydroxyhexa-2,4-dienedioate (rxn03092; conditional)
NAD + 3beta-Hydroxy-4beta-methyl-5alpha-cholest-7-ene-4alpha-carboxylate <=> NADH + CO2 + 4alpha-Methyl-5alpha-cholest-7-en-3-one (rxn03093; conditional)
  requires: sterol-4alpha-carboxylate 3-dehydrogenase (decarboxylating) (EC 1.1.1.170)
UDP-galactose + N-Acetyl-beta-D-glucosaminyl-glycopeptide <=> UDP + H+ + beta-D-Galactosyl-1,4-N-acetyl-beta-D-glucosaminylglycopeptide (rxn03100; conditional)
beta-Glucogallin + 1,2,3,6-Tetrakis-O-galloyl-beta-D-glucose <=> D-Glucose + H+ + Pentagalloyl-beta-D-glucose (rxn03101; conditional)
H2O + 1-Alkenylglycerophosphocholine <=> H+ + Glycerophosphocholine + Alkenate (rxn03102; gapfilling)
H2O + NAD + 3alpha,7alpha-Dihydroxy-5beta-cholestan-26-al <=> NADH + 2 H+ + 3alpha,7alpha-Dihydroxy-5beta-cholestanate (rxn03106; conditional)
ATP + CoA + 3alpha,7alpha-Dihydroxy-5beta-cholestanate <=> PPi + AMP + 3alpha,7alpha-Dihydroxy-5beta-cholestanoyl-CoA (rxn03107; conditional)
O2 + Methane + MPTP <=> H+ + Methanol + 1-Methyl-4-phenyl-1,2,3,6-tetrahydropyridine N-oxide (rxn03117; gapfilling)
UDP-galactose + N-Acetyllactosamine <=> UDP + H+ + alpha-D-Galactosyl-1,3-beta-D-galactosyl-1,4-N-acetyl-D-glucosamine (rxn03123; conditional)
FAD + 3alpha,7alpha-Dihydroxy-5beta-cholestanoyl-CoA <=> FADH2 + 3alpha,7alpha-Dihydroxy-5beta-cholest-24-enoyl-CoA (rxn03129; conditional)
GDP-L-fucose + 1,3-beta-D-Galactosyl-N-acetyl-D-glucosaminyl-R <=> GDP + H+ + 1,3-beta-D-Galactosyl-(alpha-1,4-L-fucosyl)-N-acetyl-D-glucosaminyl- R (rxn03132; conditional)
NAD + (5Z)-(15S)-11alpha-Hydroxy-9,15-dioxoprostanoate <=> NADH + H+ + (5Z,13E)-11alpha-Hydroxy-9,15-dioxoprost-13-enoate (rxn03133; conditional)
  requires: 15-oxoprostaglandin 13-oxidase (EC 1.3.1.48)
NADP + (5Z)-(15S)-11alpha-Hydroxy-9,15-dioxoprostanoate <=> NADPH + H+ + (5Z,13E)-11alpha-Hydroxy-9,15-dioxoprost-13-enoate (rxn03134; conditional)
  requires: 15-oxoprostaglandin 13-oxidase (EC 1.3.1.48)
UDP-glucose + DIMBOA <=> UDP + H+ + DIMBOA glucoside (rxn03144; conditional)
ATP + CoA + 3alpha,7alpha,12alpha-Trihydroxy-5beta-cholestanate <=> PPi + AMP + 3alpha,7alpha,12alpha-Trihydroxy-5beta-cholestanoyl-CoA (rxn03145; conditional)
FAD + 3alpha,7alpha,12alpha-Trihydroxy-5beta-cholestanoyl-CoA <=> FADH2 + 3alpha,7alpha,12alpha-Trihydroxy-5beta-cholest-24-enoyl-CoA (rxn03148; conditional)
UDP-galactose + beta-D-Galactosyl-beta-1,4-N-acetyl-D-glucosaminylglycopeptide <=> UDP + H+ + alpha-D-Galactosyl-1,3-D-galactosylbeta-1,4-N-acetyglucosaminyl- glycopeptide (rxn03158; gapfilling)
UDP-galactose + Ceramidetrihexoside <=> UDP + H+ + Lc4Cer (rxn03162; conditional)
UDP-N-acetylglucosamine + 1,3-alpha-D-Mannosyl-1,2-alpha-D-mannosyl-1,2-alpha-D-mannosyl-D- mannose <=> UDP + H+ + 1,3-alpha-D-Mannosyl-(1,2-N-acetyl-alpha-D-glucosaminyl)-1,2-alpha- D-mannosyl-1,2-alpha-D-mannosyl-D-mannose (rxn03166; conditional)
CMP-N-acetylneuraminate + alpha-N-Acetylneuraminyl-2,3-beta-D-galactosyl-1,3-N-acetyl-D- galactosaminyl-R <=> CMP + H+ + alpha-N-Acetylneuraminyl-2,3-beta-D-galactose-1,3-(alpha-N- acetylneuraminyl-2,6)-N-acetyl-D-galactosaminyl-R (rxn03170; conditional)
UDP-N-acetylglucosamine + beta-D-Galactosyl-1,3-(N-acetyl-D-glucosaminyl-1,6)-N-acetyl-D- galactosaminyl-R <=> UDP + H+ + N-Acetyl-beta-D-glucosaminyl-1,3-beta-D-galactosyl-1,3-(N-acetyl- beta-D-glucosaminyl-1,6)-N-acetyl-D-galactosaminyl-R (rxn03171; gapfilling)
UDP-N-acetylglucosamine + alpha-D-Mannosyl-1,6-(N-acetyl-beta-D-glucosaminyl-1,2-alpha-D- mannosyl-1,3)-beta-D-mannosyl-R <=> UDP + H+ + N-Acetyl-beta-D-glucosaminyl-1,2-alpha-D-mannosyl-1,6-(N-acetyl- beta-D-glucosaminyl-1,2-alpha-D-mannosyl-1,3)-beta-D-mannosyl-R (rxn03178; conditional)
CMP-N-acetylneuraminate + GD1a <=> CMP + H+ + GT1b (rxn03185; conditional)
UDP-N-acetylglucosamine + 3-(2-[N-Acetyl-beta-D-glucosaminyl]-alpha-D-mannosyl)-beta-D- mannosyl-R <=> UDP + H+ + 3-(2,4-Bis[N-acetyl-beta-D-glucosaminyl]-alpha-D-mannosyl)-beta-D- mannosyl-R (rxn03186; conditional)
UDP-N-acetylglucosamine + 6-(2-[N-Acetyl-beta-D-glucosaminyl]-alpha-D-mannosyl)-beta-D- mannosyl-R <=> UDP + H+ + 6-(2,6-Bis[N-acetyl-beta-D-glucosaminyl]-alpha-D-mannosyl)-beta-D- mannosyl-R (rxn03187; conditional)
3 H+ + 3 Malonyl-CoA + 3-Hydroxybenzoyl-CoA <=> 4 CoA + 3 CO2 + 2,3',4,6-Tetrahydroxybenzophenone (rxn03223; conditional)
S-Adenosyl-L-methionine + 6-O-Methylnorlaudanosoline <=> S-Adenosyl-homocysteine + H+ + Nororientaline (rxn03227; conditional)
L-Lysine 1,6-lactam <=> D-2-Amino-hexano-6-lactam (rxn03238; conditional)
H2O + ATP + Selenomethionine <=> Phosphate + PPi + Se-Adenosylselenomethionine (rxn03264; conditional)
H2O + 3-Ketolactose <=> beta-D-Glucose + 3-Keto-beta-D-galactose (rxn03273; conditional)
  requires: beta-galactosidase (EC 3.2.1.23)
H2O + Cholesterol-5beta,6beta-epoxide <=> 3beta,5alpha,6beta-Cholestanetriol (rxn03278; conditional)
H2O + Cholesterol-5alpha,6beta-epoxide <=> 3beta,5alpha,6beta-Cholestanetriol (rxn03279; gapfilling)
Propionyl-CoA + Chenodeoxyglycocholoyl-CoA <=> CoA + H+ + 3alpha,7alpha-Dihydroxy-5beta-24-oxocholestanoyl-CoA (rxn03288; gapfilling)
NADPH + O2 + H+ + 17alpha,21-Dihydroxypregnenolone <=> H2O + NADP + 11beta,17alpha,21-Trihydroxypregnenolone (rxn03318; gapfilling)
NADPH + H+ + Cortodoxone <=> NADP + 17alpha,21-Dihydroxypregnenolone (rxn03319; gapfilling)
NADPH + O2 + H+ + 20alpha-Hydroxycholesterol <=> H2O + NADP + 20alpha,22beta-Dihydroxycholesterol (rxn03321; gapfilling)
NADPH + O2 + H+ + 22beta-Hydroxycholesterol <=> H2O + NADP + 20alpha,22beta-Dihydroxycholesterol (rxn03322; gapfilling)
H2O + Phenylacetyl-CoA + Isopenicillin N <=> CoA + H+ + L-2-Aminoadipate + Penicillin G (rxn03325; conditional)
S + Hercynine <=> Ergothioneine (rxn03332; gapfilling)
O2 + Quinoline-3,4-diol <=> H+ + CO + Formylanthranilate (rxn03364; conditional)
  requires: 3-hydroxy-4-oxoquinoline 2,4-dioxygenase (EC 1.13.11.47)
H2O + Selenocystathionine <=> NH3 + 2-Oxobutyrate + Selenocysteine (rxn03374; conditional)
H2O + Se-Adenosylselenohomocysteine <=> Adenosine + Selenohomocysteine (rxn03378; conditional)
L-Serine + Selenohomocysteine <=> H2O + Selenocystathionine (rxn03380; conditional)
  requires: cystathionine beta-synthase (EC 4.2.1.22)
Selenocysteine + O-Acetylhomoserine <=> Acetate + H+ + Selenocystathionine (rxn03382; conditional)
S-Adenosyl-L-methionine + 2-Hexaprenyl-6-hydroxyphenol <=> S-Adenosyl-homocysteine + H+ + 2-Hexaprenyl-6-methoxyphenol (rxn03389; conditional)
Isochorismate + Succinatesemialdehyde-thiamindiphosphateanion <=> Pyruvate + TPP + SHCHC (rxn03398; gapfilling)
UDP-N-acetylglucosamine + N-acetylmuramoyl-L-alanyl-D-glutamyl-L-lysyl-D-alanyl-D-alanine-diphosphoundecaprenol <=> UDP + H+ + Undecaprenyl-diphospho-N-acetylmuramoyl-(N-acetylglucosamine)-L-alanyl-D-glutamyl-L-lysyl-D-alanyl-D-alanine (rxn03405; gapfilling)
PQQH2 + 2-Propyn-1-al <=> Pyrroloquinoline-quinone + NA 1986 (rxn03431; conditional)
  requires: alcohol dehydrogenase (cytochrome c) (EC 1.1.2.8)
D-Glucose + Tyrosol <=> H2O + Salidroside (rxn03444; gapfilling)
H+ + Dimethylallyltryptophan <=> H2O + Elymoclavine (rxn03448; gapfilling)
CoA + CO2 + 3-Ketosphingosine <=> L-Serine + H+ + (2E)-Hexadecenoyl-CoA (rxn03457; gapfilling)
CMP-N-acetylneuraminate + GT1a <=> CMP + H+ + GQ1 (rxn03463; conditional)
CMP-N-acetylneuraminate + GT1b <=> CMP + H+ + GQ1 (rxn03464; conditional)
Neu5Ac + GT1b <=> H2O + GQ1 (rxn03465; conditional)
H2O + GT1b <=> Neu5Ac + GD1b (rxn03467; conditional)
O2 + 6-Chlorohydroxyquinol <=> 2 H+ + 2-Chloromaleylacetate (rxn03493; gapfilling)
2 H2O + 2 H+ + Methylenediurea <=> CO2 + 2 NH3 + N-(Hydroxymethyl)urea (rxn03505; conditional)
H2O + N-(Aminomethyl)urea <=> NH3 + N-(Hydroxymethyl)urea (rxn03508; conditional)
O2 + 2-Hydroxypropylphosphonate <=> H2O2 + Fosfomycin (rxn03518; gapfilling)
HCN + Thioglycol <=> H+ + Ethanol + Thiocyanate (rxn03524; gapfilling)
NADH + O2 + Vanillin <=> H2O + NAD + Vanillate (rxn03585; conditional)
H2O + 2-Oxohex-trans-4-enoate <=> 4-Hydroxy-2-oxohexanoate (rxn03609; conditional)
Deoxynucleoside 5'-phosphate + Nucleoside <=> Deoxynucleoside + Nucleoside 3'-phosphate (rxn03616; conditional)
NAD + Formaldehyde + Mycothiol <=> NADH + H+ + S-Formylmycothiol (rxn03618; conditional)
NAD + 5,6-Dihydroxy-3-methyl-2-oxo-1,2,5,6-tetrahydroquinoline <=> NADH + H+ + 5,6-Dihydroxy-3-methyl-2-oxo-1,2-dihydroquinoline (rxn03623; conditional)
O2 + L-Tryptophan <=> H2O2 + alpha,beta-Didehydrotryptophan (rxn03627; conditional)
  requires: tryptophan alpha,beta-oxidase (EC 1.3.3.10)
Cytochrome c2+ + Fe+3 <=> H+ + Cytochrome c3+ + Fe+2 (rxn03628; conditional)
NADH + O2 + H+ + Myristoyl-CoA <=> 2 H2O + NAD + (11E)-Tetradecenoyl-CoA (rxn03631; conditional)
NADH + O2 + H+ + Myristoyl-CoA <=> 2 H2O + NAD + (11Z)-Tetradecenoyl-CoA (rxn03632; conditional)
Phosphate + Lacto-N-biose <=> N-Acetyl-D-glucosamine + D-Galactose 1-phosphate (rxn03634; conditional)
Glycerol-3-phosphate + ADPglucose <=> ADP + H+ + 2-(beta-D-Glucosyl)-sn-glycerol 3-phosphate (rxn03635; conditional)
Propionyl-CoA + 4,8,12-Trimethyltridecanoyl-CoA <=> CoA + 3-Oxopristanoyl-CoA (rxn03636; conditional)
3 H+ + 3 Malonyl-CoA + Isovaleryl-CoA <=> 4 CoA + 3 CO2 + 3-Methyl-1-(2,4,6-trihydroxyphenyl)butan-1-one (rxn03637; conditional)
4-Methylaminobutanal <=> H2O + 1-Methylpyrrolinium (rxn03640; gapfilling)
NADH + O2 + H+ + 1-Phenylethanol <=> 2 H2O + NAD + Acetophenone (rxn03726; gapfilling)
NAD + L-Glutamine + L-Inositol <=> NADH + H+ + 2-Oxoglutaramate + scyllo-Inosamine (rxn03802; gapfilling)
dTDP-4-oxo-6-deoxy-D-glucose <=> H2O + dTDP-3,4-dioxo-2,6-dideoxy-D-glucose (rxn03807; conditional)
dTDP-4-oxo-2,6-dideoxy-alpha-D-glucose <=> dTDP-4-oxo-2,6-dideoxy-L-glucose (rxn03816; conditional)
S-Adenosyl-L-methionine + dTDP-4-oxo-2,6-dideoxy-L-glucose <=> S-Adenosyl-homocysteine + H+ + dTDP-4-oxo-3-methyl-2,6-dideoxy-beta-L-glucose (rxn03817; gapfilling)
2 H2O + ATP + NAD + CoA + FAD + Melilotate <=> NADH + PPi + AMP + Acetyl-CoA + 2 H+ + SALC + FADH2 (rxn03826; gapfilling)
NH3 + Chorismate <=> H2O + ADC (rxn03840; gapfilling)
H2O + H+ + Biuret <=> CO2 + NH3 + Urea (rxn03848; conditional)
NADP + 3-Hydroxybutanoyl-CoA <=> NADPH + H+ + Acetoacetyl-CoA (rxn03861; conditional)
  requires: 3-hydroxybutyryl-CoA dehydrogenase (EC 1.1.1.157)
CMP-N-acetylneuraminate + beta-D-Galactosyl-1,4-N-acetyl-D-glucosaminyl-glycoprotein <=> CMP + H+ + alpha-N-Acetylneuraminyl-2,6-beta-D-galactosyl-1,4-N-acetyl-D- glucosaminyl-glycoprotein (rxn03862; conditional)
H2O + Crotonyl-CoA <=> 3-Hydroxybutanoyl-CoA (rxn03874; conditional)
Isopentenyldiphosphate + Farnesylfarnesylgeraniol <=> PPi + all-trans-Heptaprenyl diphosphate + (-)-beta-Phellandrene (rxn03890; gapfilling)
Undecaprenylphosphate + UDP-N-acetylmuramoyl-L-alanyl-D-glutamyl-L-lysyl-D-alanyl-D-alanine <=> UMP + N-acetylmuramoyl-L-alanyl-D-glutamyl-L-lysyl-D-alanyl-D-alanine-diphosphoundecaprenol (rxn03902; gapfilling)
UDP-N-acetyl-D-galactosamine + Trihexosylceramide <=> UDP + H+ + Globoside (rxn03905; conditional)
H2O + DKDI => H+ + DKH (rxn03931; conditional)
  requires: Epi-inositol hydrolase (EC 3.7.1.-)
H2O + 3'-Keto-3'-deoxy-ATP <=> PPi + H+ + 3'-Keto-3'-deoxy-AMP (rxn03939; gapfilling)
NAD + Isoamyl alcohol <=> NADH + H+ + 3-Methylbutanal (rxn03955; conditional)
  requires: 3-methylbutanal reductase (EC 1.1.1.265)
NADP + Isoamyl alcohol <=> NADPH + H+ + 3-Methylbutanal (rxn03956; conditional)
  requires: 3-methylbutanal reductase (EC 1.1.1.265)
O2 + Adenosine <=> H2O2 + 5'-Dehydroadenosine (rxn03966; conditional)
  requires: nucleoside oxidase (H2O2-forming) (EC 1.1.3.39)
O2 + D-Mannitol <=> H2O2 + D-Mannose (rxn03968; conditional)
  requires: D-mannitol oxidase (EC 1.1.3.40)
NADP + Reduced riboflavin <=> NADPH + H+ + Riboflavin (rxn03976; conditional)
NADP + Acetoacetate + CoM <=> NADPH + CO2 + 2-Oxopropyl-CoM (rxn03979; conditional)
O2 + 2-Oxoglutarate + Phytanoyl-CoA <=> CO2 + Succinate + 2-Hydroxyphytanoyl-CoA (rxn03988; conditional)
NADPH + O2 + H+ + Quinine <=> H2O + NADP + 3-Hydroxyquinine (rxn03992; conditional)
NADH + O2 + H+ + Propene <=> H2O + NAD + (R)-1,2-Epoxypropane (rxn03994; conditional)
NADH + O2 + H+ + Propene <=> H2O + NAD + (S)-1,2-Epoxypropane (rxn03995; conditional)
NADH + O2 + H+ + 4beta-Hydroxymethyl-4alpha-methyl-5alpha-cholest-7-en-3beta-ol <=> 2 H2O + NAD + 3beta-Hydroxy-4beta-methyl-5alpha-cholest-7-ene-4alpha-carbaldehyde (rxn03998; conditional)
2 H2O + ATP + CO2 + Acetone <=> 2 Phosphate + AMP + 3 H+ + Acetoacetate (rxn04000; conditional)
NADPH + O2 + H+ + 4beta-Hydroxymethyl-4alpha-methyl-5alpha-cholest-7-en-3beta-ol <=> 2 H2O + NADP + 3beta-Hydroxy-4beta-methyl-5alpha-cholest-7-ene-4alpha-carbaldehyde (rxn04002; conditional)
NADPH + O2 + 3beta-Hydroxy-4beta-methyl-5alpha-cholest-7-ene-4alpha-carbaldehyde <=> H2O + NADP + 3beta-Hydroxy-4beta-methyl-5alpha-cholest-7-ene-4alpha-carboxylate (rxn04003; conditional)
2 GSH + H+ + Methylarsonate <=> H2O + Oxidized glutathione + Methylarsonite (rxn04005; conditional)
S-Adenosyl-L-methionine + Arsenite <=> S-Adenosyl-homocysteine + H+ + Methylarsonate (rxn04009; conditional)
S-Adenosyl-L-methionine + 3'-Demethylstaurosporine <=> S-Adenosyl-homocysteine + H+ + Staurosporine (rxn04010; conditional)
UDP-glucose + Quinol <=> UDP + H+ + Ursin (rxn04022; conditional)
O2 + p-hydroxyphenylpyruvate <=> CO2 + 4-Hydroxymandelate (rxn04029; conditional)
  requires: 4-hydroxymandelate synthase (EC 1.13.11.46)
H2O + 5-PP-InsP5 <=> Phosphate + H+ + Phytate (rxn04030; conditional)
H2O + 2 H+ + Thiocyanate <=> NH3 + Carbonyl sulfide (rxn04031; conditional)
H2O + Maleimide <=> H+ + Maleamate (rxn04032; conditional)
H2O + 2-(beta-D-Glucosyl)-sn-glycerol 3-phosphate <=> Phosphate + 2-(beta-D-Glucosyl)-sn-glycerol (rxn04038; conditional)
ATP + Phytate <=> ADP + 1-Diphosinositol pentakisphosphate (rxn04039; conditional)
ADP + D-Glucose <=> AMP + H+ + D-glucose-6-phosphate (rxn04042; conditional)
ADP + D-fructose-6-phosphate <=> AMP + H+ + D-fructose-1,6-bisphosphate (rxn04043; conditional)
ATP + Deoxynucleoside <=> ADP + H+ + Deoxynucleoside 5'-phosphate (rxn04044; conditional)
O2 + Inosine <=> H2O + H+ + 9-Riburonosylhypoxanthine (rxn04054; conditional)
  requires: nucleoside oxidase (EC 1.1.3.28)
NADP + 2-Dehydro-D-gluconate <=> NADPH + H+ + 2,5-diketo-D-gluconate (rxn04056; conditional)
  requires: 2,5-didehydrogluconate reductase (EC 1.1.1.274)
Oxidized dithiothreitol + 2-Hydroxy-vitamin K <=> Dithiothreitol + Vitamin K1 oxide (rxn04063; conditional)
  requires: vitamin-K-epoxide reductase (warfarin-insensitive) (EC 1.1.4.2)
H2O + O2 + D-Alanine <=> NH3 + Pyruvate + H2O2 (rxn04092; conditional)
H2O + O2 + Sarcosine <=> H2O2 + Glyoxalate + Methanamine (rxn04093; conditional)
UDP-glucose + Undecaprenyl diphospho N-acetyl-glucosamine <=> UDP + H+ + beta-D-Glucosyl-1,4-N-acetyl-D-glucosaminyldiphosphoundecaprenol (rxn04130; conditional)
UDP-glucose + Indoxyl <=> UDP + H+ + Indican (rxn04131; conditional)
H2O + 5-Hydroxyisourate => CO2 + (R)-Allantoin (rxn04132; spontaneous)
H2O + 5-Hydroxyisourate => CO2 + Allantoin (rxn04133; spontaneous)
NADP + L-Serine <=> NADPH + H+ + 2-Aminomalonate semialdehyde (rxn04137; conditional)
  requires: serine 3-dehydrogenase (EC 1.1.1.276)
H2O + O2 + Methanamine <=> NH3 + H2O2 + Formaldehyde (rxn04140; conditional)
NADPH + H+ + 2 Farnesyldiphosphate <=> NADP + 2 PPi + Supraene (rxn04147; conditional)
dTDP-4-oxo-6-deoxy-D-glucose <=> dTDP-3-oxo-6-deoxy-D-glucose (rxn04286; gapfilling)
NADPH + H+ + dTDP-4-oxo-2,6-dideoxy-D-glucose <=> NADP + dTDP-L-olivose (rxn04293; gapfilling)
Soyasapogenol B + beta-Fabatriose <=> H2O + Soyasaponin I (rxn04361; gapfilling)
Eicosapentaenoic acid <=> (5Z,7E,9E,14Z,17Z)-Eicosapentaenoate (rxn04363; conditional)
Acetyl-CoA + 2 H+ + 2 Malonyl-CoA <=> 3 CoA + 2 CO2 + Triacetate lactone (rxn04368; gapfilling)
3 H+ + 3 Malonyl-CoA + Feruloyl-CoA <=> 4 CoA + 3 CO2 + Homoeriodictyol (rxn04369; gapfilling)
3 H+ + 3 Malonyl-CoA + Caffeoyl-CoA <=> 4 CoA + 3 CO2 + Eriodictyol (rxn04370; gapfilling)
Ethylene + Mirtillin <=> Enin (rxn04405; gapfilling)
Chorismate <=> Pyruvate + SALC (rxn04455; gapfilling)
S-Adenosyl-L-methionine + dTDP-rhamnose <=> S-Adenosyl-homocysteine + H+ + dTDP-5-dimethyl-L-lyxose (rxn04577; gapfilling)
H+ + 2-Aminomalonate semialdehyde <=> CO2 + Aminoacetaldehyde (rxn04645; gapfilling)
2-Oxoglutarate + H+ + Isochorismate <=> CO2 + Pyruvate + SHCHC (rxn04675; gapfilling)
TPP + D-Xylulose5-phosphate <=> Glyceraldehyde3-phosphate + 2-(1,2-Dihydroxyethyl)-TPP (rxn04676; conditional)
Formaldehyde + 2-(1,2-Dihydroxyethyl)-TPP <=> TPP + Glycerone (rxn04677; conditional)
TPP + Sedoheptulose7-phosphate <=> ribose-5-phosphate + 2-(1,2-Dihydroxyethyl)-TPP (rxn04678; conditional)
Neurosporene <=> alpha-Zeacarotene (rxn04769; conditional)
gamma-Carotene <=> alpha-Carotene (rxn04774; gapfilling)
GDP-4-dehydro-D-rhamnose <=> GDP-4-keto-6-L-deoxygalactose (rxn04865; conditional)
  requires: GDP-L-fucose synthase (EC 1.1.1.271)

These steps belong to the pathway Other reactions. (part 11 of 37)